Possible Danio rerio genes, matched automatically to the figure's text: ctnnb1, stat3, gc
Possible Homo sapiens genes, matched automatically to the figure's text: CTNNB1, STAT3, GC, PAX6
Possible Mus musculus genes, matched automatically to the figure's text: Ctnnb1, Stat3, Gc, Pax6, Hc, am

Caption: Müller glia regeneration-associated molecular cascades in zebrafish. A hypothetical pathway representing Müller glia activation in response to injury and the sequence of events that leads to retinal regeneration in zebrafish (black text). Müller glia are quiescent in absence of injury, a process regulated by TgfB/Smad pathway. Upon injury, Müller glia are encouraged start reprogramming and enter the cell cycle in a complex of events involving B-catenin, Mapk/erk and Jak/Stat3 signalling pathways, which stimulate proliferation. These pathways stimulate injury-dependant Ascl-1 expression, which regulates the generation of Müller glia-l-derived progenitor cells (MGPCs). Those sequences of events also occur in mammalian systems. However, the MGPCs in zebrafish retina expand and migrate to regenerate the injured retina. This regeneration potential is inefficient in mammalian systems. Intervention at key steps in the zebrafish Müller glia reprogramming might stimulate the regeneration potential in mammalian Müller glia (purple arrow).
Paper: Insights on the Regeneration Potential of Müller Glia in the Mammalian Retina. Ahmed Salman, et al. Cells. 2021 Aug;10(8):1957. PMC8394255, F2
Pathway figure: Insights on the Regeneration Potential of Müller Glia in the Mammalian Retina
